3'-iodothyronamine + iodide + A + H(+) = 3',5'-diiodothyronamine + AH2
Rhea reaction RHEA:83803

Participants:
- 3'-iodothyronamine [3'-iodothyronamine(1+)]: CHEBI:233339; formula C14H15INO2, charge 1; SMILES [NH3+]CCc1ccc(Oc2ccc(O)c(I)c2)cc1
- iodide: CHEBI:16382; formula I, charge -1; SMILES [I-]
- A [hydrogen acceptor]: CHEBI:13193; formula R, charge 0; SMILES *
- H(+) [hydron]: CHEBI:15378; formula H, charge 1; SMILES [H+]
- 3',5'-diiodothyronamine [3',5'-diiodothyronamine(1+)]: CHEBI:233342; formula C14H14I2NO2, charge 1; SMILES [NH3+]CCc1ccc(Oc2cc(I)c(O)c(I)c2)cc1
- AH2 [hydrogen donor]: CHEBI:17499; formula H2R, charge 0; SMILES [H]*[H]
Reaction SMILES (left to right): [NH3+]CCC1=CC=C(OC2=CC(I)=C(O)C=C2)C=C1.[I-].*.[H+]>>[NH3+]CCC1=CC=C(OC2=CC(I)=C(O)C(I)=C2)C=C1.[H]*[H]
Status: approved, chemically balanced.

Enzymes curated in Swiss-Prot (19 proteins, 14 organisms):
- Homo sapiens (Human): DIO1, Type I iodothyronine deiodinase (P49895; physiological direction right-to-left; experimental; PMID:18339710); DIO2, Type II iodothyronine deiodinase (Q92813; physiological direction right-to-left; experimental; PMID:18339710)
- Mus musculus (Mouse): Dio1, Type I iodothyronine deiodinase (Q61153; physiological direction right-to-left; experimental; PMID:18339710); Dio2, Type II iodothyronine deiodinase (Q9Z1Y9; physiological direction right-to-left; by similarity)
- Aquarana catesbeiana (American bullfrog) (Rana catesbeiana): dio2, Type II iodothyronine deiodinase (P49896; physiological direction right-to-left; by similarity)
- Bos taurus (Bovine): DIO2, Type II iodothyronine deiodinase (Q5I3B2; physiological direction right-to-left; by similarity)
- Canis lupus familiaris (Dog) (Canis familiaris): DIO1, Type I iodothyronine deiodinase (P49894; physiological direction right-to-left; by similarity)
- Felis catus (Cat) (Felis silvestris catus): DIO1, Type I iodothyronine deiodinase (Q6V915; physiological direction right-to-left; by similarity)
- Gallus gallus (Chicken): DIO1, Type I iodothyronine deiodinase (O42411; physiological direction right-to-left; by similarity); DIO2, Type II iodothyronine deiodinase (Q9IAX2; physiological direction right-to-left; by similarity)
- Neoceratodus forsteri (Australian lungfish) (Ceratodus forsteri): dio2, Type II iodothyronine deiodinase (Q8UVX8; physiological direction right-to-left; by similarity)
- Oryctolagus cuniculus (Rabbit): DIO1, Type I iodothyronine deiodinase (A4GT88; physiological direction right-to-left; by similarity)
- Petromyzon marinus (Sea lamprey): dio2, Type II iodothyronine deiodinase (L7WGA7; physiological direction right-to-left; by similarity)
- Rattus norvegicus (Rat): Dio1, Type I iodothyronine deiodinase (P24389; physiological direction right-to-left; by similarity); Dio2, Type II iodothyronine deiodinase (P70551; physiological direction right-to-left; by similarity)
- Suncus murinus (Asian house shrew) (Musk shrew): DIO1, Type I iodothyronine deiodinase (Q95N00; physiological direction right-to-left; by similarity)
- Sus scrofa (Pig): DIO2, Type II iodothyronine deiodinase (Q6QN12; physiological direction right-to-left; by similarity); DIO1, Type I iodothyronine deiodinase (Q6QN13; physiological direction right-to-left; by similarity)
- Xenopus laevis (African clawed frog): dio1, Type I iodothyronine deiodinase (Q2QEI3; physiological direction right-to-left; by similarity)

Literature: PMID:18339710
